Subunit: IL27
Organism: Homo sapiens

Complexes listed under this subunit:
- IL27: EBI3 x2, IL27 x2 [CellChatDB, CellPhoneDB, ComplexPortal, Guide2Pharma, ICELLNET, PDB; PMID 36930708, 36261006, 14764690, 35579417, 14755292, 34079555, 9143707, 34045653; PDB:7ZXK, PDB:8xwy, PDB:7zxk]